PIP4K2A: pathway-derived functional interactions
Reactome functional interaction network. Organism: Homo sapiens.

PIP4K2A is acted on by [catalysis] MAP2K6.
PIP4K2A is functionally linked, without direction, to [same complex, shared input] PIN1.
PIP4K2A is functionally linked, without direction, to [same complex] PIP4K2B, PIP4K2C.